BCKDHB (branched chain keto acid dehydrogenase E1, beta polypeptide)
Signalling relations curated in SPIKE. Organism: Homo sapiens.

Member of: branched-chain alpha-ketoacid dehydrogenase E1 com (complex)
Interacts with: BCKDHA (Y2H) [PMID 12902323, 17145710]; DAXX (IP) [PMID 14557665]; TP53 [PMID 14527689]